Relations of Homo sapiens (S)-3-hydroxybutyrate in HumanCyc, through Pathway Commons
These relations were computed from reaction records, so a cited paper may support only one of the underlying steps.

(S)-3-hydroxybutyrate is used to produce (R)-2-hydroxyglutarate(2-); acetoacetate.
(S)-3-hydroxybutyrate reacts with 2-oxoglutarate(2-).